Organism: Escherichia coli K-12 MG1655
EC: 3.2.1.4
Location: Secreted
General function: Involved in catalytic activity
Specific function: Hydrolyzes carboxymethylcellulose

Reactions:
Cellulose + Water <=> Cellulose + Cellobiose
1,4-beta-D-Glucan + Water <=> 1,4-beta-D-Glucan + Cellobiose

Metabolites:
Cellobiose; Water

Gene Ontology:
Function: catalytic activity; hydrolase activity; hydrolase activity, acting on glycosyl bonds; hydrolase activity, hydrolyzing O-glycosyl compounds
Process: carbohydrate metabolic process; metabolic process; primary metabolic process

References:
PMID 9278503, PMID 16738553, PMID 10102357, PMID 8041620, PMID 11260463

Protein: Endoglucanase (bcsZ, b3531, UniProt P37651); also called Carboxymethylcellulase, CMCase, Cellulase, Endo-1,4-beta-glucanase